# p50-p65 Nf(kappa)B complex, Il-1-beta induced

Organism: Rattus norvegicus
Source: CORUM
Cell line: 208F cells
Purification: electrophoretic mobility supershift assay
Reference: PMID 16556731

The results suggest that 208F cells (fibroblast cell line) exposed to cytokine IL-1-beta have a different pattern of NF(kappa)B activation, with p65/p50 as the predominant NF-(kappa)B dimer. The results further show that cytokine induced NF(kappa)B activation in insulin-producing cells is more intense and sustained than in fibroblasts.

Subunits (2):
- Nfkb1 (nuclear factor kappa B subunit 1): Nuclear factor NF-kappa-B p50 subunit
- Rela (RELA proto-oncogene, NF-kB subunit): Protein Rela

Functions: positive regulation of transcription, DNA-templated; DNA binding; I-kappaB kinase/NF-kappaB signaling
